# phosphoenolpyruvate synthetase (Phosphoenolpyruvate synthase, ppsA, UniProt Q02KR1)

Organism: Pseudomonas aeruginosa UCBPP-PA14
EC: 2.7.9.2
Copies in the complex: 2

## Function
Catalyzes the phosphorylation of pyruvate to phosphoenolpyruvate.

## Reactions catalysed
Water + Adenosine triphosphate + Pyruvic acid => Adenosine monophosphate + Phosphate + 2 Hydrogen Ion + Phosphoenolpyruvic acid
Phosphoenolpyruvic acid + Adenosine monophosphate + Phosphate + 2 Hydrogen Ion => Adenosine triphosphate + Water + Pyruvic acid